ergosta-7,22-dien-5-hydroxy-3,6-dione
Homo sapiens, Comparative Toxicogenomics Database, MeSH C549042

Ergosta-7,22-dien-5-hydroxy-3,6-dione results in increased activity of protein:
- CASP3 (PMID 20100469)
